# DLGAP2
Type: protein
Organism: Homo sapiens
Identifier: Q9P1A6
Protein name: DLG-associated protein 2

Targets:
DLGAP2 up-regulates the activity of DLG4 by binding. PMID 9115257
DLGAP2 up-regulates the activity of SHANK1 by relocalization. PMID 28179641
DLGAP2 up-regulates the activity of SHANK2 by relocalization. PMID 28179641
DLGAP2 up-regulates the activity of SHANK3 by relocalization. PMID 28179641